MNXR120155: 2,3-bis-O-geranylgeranyl-sn-glycero-phospholipid reductase

Reaction: a 2,3-bis-O-(geranylgeranyl)-sn-glycerol 1-phospholipid (MNXM148707) + 16 a reduced ferredoxin [iron-sulfur] cluster (MNXM169) = a 2,3-bis-O-phytanyl-sn-glycerol 1-phospholipid (MNXM148708) + 16 an oxidized ferredoxin [iron-sulfur] cluster (MNXM178)
Not balanced or not checked.
EC numbers: 1.3.7.11 (2,3-bis-O-geranylgeranyl-sn-glycero-phospholipid reductase)

The same reaction in each source database:
- MetaCyc RXN-16519: a C20,20 archaeol phospholipid + 16 an oxidized ferredoxin [iron-sulfur] cluster = a 2,3-bis-O-geranylgeranyl-sn-glycero-phospholipid + 16 a reduced ferredoxin [iron-sulfur] cluster + 16 H+
